Organisms with evidence: Allioideae, Allium cepa, Allium sativum
Source: PlantCyc 17.0

Reaction steps:
1. glutathione + methylacrylyl-CoA + H2O => 2-(glutathion-S-yl)-2-carboxypropane + coenzyme A + H+ (EC 4.4.1)
   no enzyme is linked to this step in the database
2. 2-(glutathion-S-yl)-2-carboxypropane + an oxidized electron carrier + H+ => 2-(glutathion-S-yl)-propene + CO2 + a reduced two electron carrier (EC 4.1.1)
   no enzyme is linked to this step in the database
3. 2-(glutathion-S-yl)-propene + H2O => γ-L-glutamyl-[(S)-allyl]-L-cysteine + glycine (EC 3.4.16)
   no enzyme is linked to this step in the database
4. γ-L-glutamyl-[(S)-allyl]-L-cysteine + H2O => L-glutamate + S-allyl-L-cysteine (EC 3.4.11.7)
   no enzyme is linked to this step in the database
5. S-allyl-L-cysteine + dioxygen + NADPH + H+ => alliin + H2O + NADP+ (EC 1.14.13)
   enzyme: oxidase [Allium sativum], encoded by oxidase. Note: The oxidationof S-allyl-L-cysteine to alliin was examined with callus tissue of Allium cepa bulbs. The enzymatic degradation and isomer formation was analyzed and shown to be (+)S-allyl-Lcysteine sulfoxide and no (-)S-allyl-L-cysteine sulfoxide was formed in the cells. The presence of a specific oxidase in the cells is suggested but its remains to be confirmed.
   enzyme: oxidase [Allium cepa], encoded by oxidase. Note: The oxidationof S-allyl-L-cysteine to alliin was examined with callus tissue of Allium cepa bulbs. The enzymatic degradation and isomer formation was analyzed and shown to be (+)S-allyl-L-cysteine sulfoxide and no (-)S-allyl-L-cysteine sulfoxide was formed in the cells. The presence of a specific oxidase in the cells is suggested but its remains to be confirmed.
6. alliin => allylsulfenate + 2-aminoprop-2-enoate (EC 4.4.1.4)
   enzyme: alliin lyase [Allium cepa], encoded by ALLASA1; evidence: PMID 1385120. Note: A cDNA clone was isolated from shallot Allium cepa shoots. The cDNA was recombinantly expressed in E.coli and the molecular weight of the protein was determined at 51.2 kDa. The protein was shown to catalyze the synthesis fo allicin.
   enzyme: alliin lyase [Allium sativum], encoded by G-10276; evidence: PMID 17174334, 7979352. Note: Even though the degradation of allium organosulfur compounds occurs mainly in bulbs, the garlic allinase enzyme has been purified from leaves as well as bulbs. The enzyme from Allium sativum (garlic) was purified to homogeneity. The molecular weight of the protein was determined at 90 kDa. After SDS-PAGE the alliinase subunit molecular weight was 51.4 kDa indicating a homodimeric protein. Allinases require pyridoxal 5'-phosphate as a cofactor. Following cofactor binding the enzyme was able to convert alliin to allylsulfenate, Using amino acid sequence from the purified protein, a cDNA clone was isolated from a garlic bulb library. The cDNA was recombinantly expressed in Xenopus oocytes, yielding a 50 kDa protein interacting with alliinase antibodies. The gene was strongly expressed in bulbs, with lower expression in leaves and none in the roots.
7. allylsulfenate => allicin + H2O (spontaneous)
8. allicin => thioacrolein + allylsulfenate (spontaneous)
9. thioacrolein => 2-vinyl-[4H]-1,3-dithin
   no enzyme is linked to this step in the database
10. thioacrolein => 3-vinyl-[4H]-1,2-dithin (spontaneous)
   follows step 8
11. 2-aminoprop-2-enoate + H2O => pyruvate + ammonium (spontaneous)

Genes (3): oxidase, ALLASA1, G-10276

This is the pathway alliin metabolism

Identifier: PWY-5706
Pathway class: Sulfur-Containing Secondary Compound Biosynthesis
Part of: superpathway of Allium flavor precursors
Expected taxonomic range: Allioideae
References: PMID 17174334, 1385120, 16010345, 9799098, 15234988, 15652575

Summary:
Plants belonging to Allioideae, have been valued both for flavor and medicinal purposes throughtout the world. Uncrushed whole garlic bulbs contain cysteine sulfoxides and γ-glutamylcysteines as the major organosulfur compounds, in equal amounts. The odorless nonprotein alliin is the substrate which is acted upon by the allinase enzyme [PMID 1385120]. In garlic, the enzyme and substrate are compartmentalized in the bundle sheaths of the clove and cell cytoplasm respectively [PMID 17174334]. The characteristic pungent odor is emitted only when the tissue is crushed and the enzyme binds to the substrate. The degradation of allium organosulphur compounds occurs mainly in bulbs and the allinase enzyme has been purified from bulbs as well as leaves and also from a number of other plants including Acacia and Brassicaceae members [PMID 1385120]. Allinases are now reported from a wide variety of organsims including bacteria and fungi. The variety and composition of organosulfur compounds in Allium is explained by the kinetics of cysteine sulfoxide hydrolysis and the reactivity of the initial sulfenic acids [PMID 16010345]. The allinase of Allium sativum accumulates S-alkyl and S-2-propenyl (allyl) derivatives but not S-1-propenyl derivative [PMID 9799098]. Allinases require pyridoxal 5'-phosphate as a cofactor, after binding alliin it is converted to allylsulfenate [PMID 17174334], which reacts spontaneously to form allicin, a parent compound of a number of other sulfur-containing compounds such as thiosulfinates, allyl sulfides, dithiines and ajoenes [PMID 17174334]. The biosynthesis of the flavor precusor alliin is still not completely understood [PMID 15234988] although, there are proposed pathways with partial experimental proof. Hence, currently only the degradation of the alliin [PMID 15652575] is shown here.
